Expression of Tim-3 on various immune cells and the functional alteration of these cells in sepsis-induced immunosuppression
Tim-3 pathway dysregulation and targeting in sepsis-induced immunosuppression. Jialiu Luo, et al. Eur J Med Res. 2024;29(NA). PMC11656820, F2

The expression of Tim-3 on various immune cells and the functional alteration of these cells in sepsis-induced immunosuppression. Tim-3 is expressed by various cell types, including DC, macrophages, NK cells, NKT cell, and T cells. The expression of Tim-3 in these cells increased in sepsis-induced immunosuppression. A Tim-3 signaling in macrophages inhibits TLR4 to sense LPS to mediate NF-κB pathway by promoting PI3K-AKT and zinc finger protein A20 activation, thereby reducing cytokine production. The overexpression of Tim-3 is found to promote the polarization of M2 macrophages. B Tim-3 interacts with HMGB-1, limiting the binding of HMGB-1 to DNA, thereby inhibiting the maturation of DC cells and TLR-mediated innate immune responses; Galectin-9 binds to Tim-3 to enhance the production of IL-12 by DC cells. C The overexpression of Tim-3 leads to a reduction in the degranulation biomarker CD107a and IFN-γ production in natural killer (NK) cells. D The overexpression of Tim-3 in natural killer T (NKT) cell promotes apoptosis. On the other hand, Tim-3 can be regarded as an activation marker of NKT cell after sepsis. The expression levels of activation markers FasL and CD25/CD29 are elevated in Tim-3+ NKT cells, along with a notable increase in the secretion of IL-10, IL-17, and IFN-γ. E Tim-3+ Th1 cells demonstrate heightened expression of inhibitory markers LAG/2B4. In addition, these Tim-3+ Th1 cells exhibit an increased secretion of the inhibitory cytokine IL-10, while inflammatory cytokines TNF-α, IL-1β, and IFN-γ were decreased. F Tim-3 signaling in CD8+ T cells inhibits cell proliferation and reduces the production of the effector cytokine IFN-γ. Tim-3+ CD8+ T cells show a diminished response to antigenic stimulation. G Tim-3+ Tregs exhibited enhanced suppressive capacity, characterized by a significant rise in the release of inhibitory molecules such as granzyme A, perforin, and IL-10. In addition, Tim-3+ Tregs exhibited stronger anti-apoptotic abilities

Possible Homo sapiens genes, matched automatically to the figure's text: CHM, TNF, HMGB1, IL10, CD44, FOXP3
